Pathway: D-glycero-D-manno-heptose 7-phosphate biosynthesis
Organism: Shewanella piezotolerans (strain WP3 / JCM 13877)

Class: Carbohydrate biosynthesis

Sub-pathway: D-glycero-alpha-D-manno-heptose 7-phosphate and D-glycero-beta-D-manno-heptose 7-phosphate from sedoheptulose 7-phosphate
Step 1 of 1: Phosphoheptose isomerase, gene gmhA (swp_2079), UniProt B8CNK0, EC 5.3.1.28
  2 D-sedoheptulose 7-phosphate = D-glycero-alpha-D-manno-heptose 7-phosphate + D-glycero-beta-D-manno-heptose 7-phosphate [RHEA:27489]
  Cofactors: Zn(2+)
  Location: Cytoplasm
  Evidence for the pathway: by sequence model
